Automatic matches of the figure's words to Homo sapiens gene names (unchecked): PRODH, FASN, PC, FABP4, FABP5, SIK2, SRC, SHMT2, PACC1, LNMICC, CD36, PHGDH
Automatic matches of the figure's words to Mus musculus gene names (unchecked): Prodh, Fasn, Pycr1, pc, Fabp4, Fabp5, Sik2, Src, Shmt2, Pacc1, Cpt2, Cd36, Scd1, Phgdh

Caption: Different nutrients and metabolic pathways are supporting the nesting of metastasizing cancer cells in the lung (part a), lymph node (part b), peritoneum (part c) and brain (part d). In the lung, breast cancer cells take up extracellular pyruvate via monocarboxylate transporter 2 (MCT2) to generate α-ketoglutarate (αKG) from glutamate to activate the enzyme collagen prolyl-4-hydroxylase (P4HA), which is essential for extracellular matrix deposition and remodelling (part a). Uptake of glutamine via ASCT2 is important for the growth of prostate cancer cells and their metastatic seeding to the lung (part a). Elevated fatty acid metabolism is associated with a higher propensity of several cancer cell types to metastasize. Inhibition of CD36 and fatty acid binding proteins (FABPs), which both import fatty acids into the cell, as well as inhibition of fatty acid synthase (FASN) to block de novo fatty acid synthesis has been shown to restrain lung metastases (part a). In lymph nodes, melanoma and breast cancer cells undergo a metabolic shift towards fatty acid oxidation (FAO). Transcriptional co-activator yes-associated protein (YAP) is selectively activated in lymph node metastatic tumours, leading to the upregulation of genes in the FAO signalling pathway (part b). In the peritoneum, visceral adipocytes promote ovarian cancer progression and metastases in the peritoneal cavity by providing fatty acids and increasing CD36 expression in cancer cells (part c). Salt inducible kinase 2 (SIK2)-mediated ACC and SIK2 phosphorylation and overexpression promote fatty acid oxidation required for effective metastasis formation (part c). In the brain, acetate was discovered as an alternative energy source to glucose for human and mouse brain glioblastoma and lung and breast cancer-derived brain metastases (part d). As the brain exhibits low serine levels, inhibiting serine production by genetic phosphoglycerate dehydrogenase (PHGDH) silencing or PH-755 treatment in mice impairs breast cancer-derived brain metastases. *The metabolism of monounsaturated fatty acids can have a pro-metastatic or anti-metastatic function (part a). Fatty acid metabolism is depicted in light indigo. Lactate and pyruvate metabolism are depicted in green. Glutamine metabolism is depicted in dark indigo. Acetate metabolism is depicted in indigo. Serine metabolism is depicted in light orange. Proteins whose function is regulated by metabolism pathways are shown in light blue. Enzymes depicted in box shape and membrane transporters have been discussed as targets in the main text. Dashed lines indicate regulatory events. Multiple metabolic reactions are summarized for clarity reasons. ACC1, acetyl-CoA carboxylase 1; ALT2, alanine aminotransferase 2; CoA, coenzyme A; CPT1/2, carnitine palmitoyltransferase 1/2; ECM, extracellular matrix; ETC, electron transport chain; lncR LNMICC, link RNA LNMICC; P5C, 1-pyrroline-5-carboxylic acid; P, phosphorylation; PC, pyruvate carboxylase; PRODH, proline dehydrogenase; PYCR1, pyrroline-5-carboxylate reductase 1, mitochondrial; SCD1, stearoyl-CoA desaturase 1; SHMT2, serine hydroxymethyltransferase 2; TCA, tricarboxylic acid; xCT, solute carrier family 7 member 11.
Paper: The metabolism of cancer cells during metastasis. Gabriele Bergers, et al. Nat Rev Cancer. ;21(3):162-180. PMC8733955, F3
Pathway figure: Metabolism of cancer cells colonizing in distant organs
